Organism: Haloarcula marismortui (strain ATCC 43049 / DSM 3752 / JCM 8966 / VKM B-1809) (Halobacterium marismortui)

Sub-pathway: D-glyceraldehyde 3-phosphate and glycerone phosphate from D-glucose
Step 2 of 4: Probable glucose-6-phosphate isomerase, gene pgi (rrnAC3210), UniProt Q5UXU0, EC 5.3.1.9
  alpha-D-glucose 6-phosphate = beta-D-fructose 6-phosphate [RHEA:11816]
  Location: Cytoplasm
  Function: Catalyzes the reversible isomerization of glucose-6-phosphate to fructose-6-phosphate.
  Evidence for the pathway: by sequence model

Sub-pathway: D-glyceraldehyde 3-phosphate from glycerone phosphate
Step 1 of 1: Triosephosphate isomerase, gene tpiA (rrnAC0537), UniProt Q5V4J7, EC 5.3.1.1
  D-glyceraldehyde 3-phosphate = dihydroxyacetone phosphate [RHEA:18585]
  Location: Cytoplasm
  Function: Involved in the gluconeogenesis. Catalyzes stereospecifically the conversion of dihydroxyacetone phosphate (DHAP) to D-glyceraldehyde-3-phosphate (G3P).
  Evidence for the pathway: by sequence model

Sub-pathway: pyruvate from D-glyceraldehyde 3-phosphate
Step 1 of 5: Glyceraldehyde-3-phosphate dehydrogenase, gene gap (rrnAC2262), UniProt Q5V061, EC 1.2.1.59
  D-glyceraldehyde 3-phosphate + phosphate + NADP(+) = (2R)-3-phospho-glyceroyl phosphate + NADPH + H(+) [RHEA:10296]
  D-glyceraldehyde 3-phosphate + phosphate + NAD(+) = (2R)-3-phospho-glyceroyl phosphate + NADH + H(+) [RHEA:10300]
  Location: Cytoplasm
  Evidence for the pathway: by sequence model
Step 2 of 5: Phosphoglycerate kinase, gene pgk (rrnAC2364), UniProt Q5UZX1, EC 2.7.2.3
  (2R)-3-phosphoglycerate + ATP = (2R)-3-phospho-glyceroyl phosphate + ADP [RHEA:14801]
  Location: Cytoplasm
  Evidence for the pathway: by sequence model
Step 3 of 5: 2,3-bisphosphoglycerate-independent phosphoglycerate mutase, gene gpmI (rrnAC3403), UniProt Q5UXB9, EC 5.4.2.12
  (2R)-2-phosphoglycerate = (2R)-3-phosphoglycerate [RHEA:15901]
  Cofactors: Mn(2+)
  Function: Catalyzes the interconversion of 2-phosphoglycerate and 3-phosphoglycerate.
  Evidence for the pathway: by sequence model
Step 4 of 5: Enolase, gene eno (rrnAC0069), UniProt P29201, EC 4.2.1.11
  (2R)-2-phosphoglycerate = phosphoenolpyruvate + H2O [RHEA:10164]
  Cofactors: Mg(2+)
  Location: Cytoplasm. Secreted. Cell surface
  Function: Catalyzes the reversible conversion of 2-phosphoglycerate (2-PG) into phosphoenolpyruvate (PEP). It is essential for the degradation of carbohydrates via glycolysis.
  Evidence for the pathway: by sequence model

Pathway: glycolysis (carbohydrate degradation) in Haloarcula marismortui (strain ATCC 43049 / DSM 3752 / JCM 8966 / VKM B-1809) (Halobacterium marismortui).
